One subsystem of iEC1349_Crooks, a genome-scale metabolic model of Escherichia coli ATCC 8739: 22 reactions and 33 genes.
The model file names no subsystems; reactions are grouped by the subsystem or pathway that their identifiers have in BiGG, VMH, KEGG or MetaCyc, so a group may be only a fragment of its pathway.

1. Enolase, EC 4.2.1.11
   D-Glycerate 2-phosphate <-> H2O + Phosphoenolpyruvate  (cytosol)
   Genes: ECOLC_RS04990

2. Pyruvate kinase, EC 2.7.1.40
   ADP + H+ + Phosphoenolpyruvate -> ATP + Pyruvate  (cytosol)
   Genes: ECOLC_RS09540 or ECOLC_RS10505

3. Pyruvate dehydrogenase, EC 1.8.1.4, 1.2.1.51, 1.2.4.1, 2.3.1.12
   CoA + NAD+ + Pyruvate -> Acetyl-CoA + CO2 + NADH  (cytosol)
   Genes: ECOLC_RS19035 and aceF and ECOLC_RS19025

4. Phosphoenolpyruvate synthase, EC 2.7.9.2
   ATP + H2O + Pyruvate -> AMP + 2 H+ + Phosphoenolpyruvate + Phosphate  (cytosol)
   Genes: ECOLC_RS10370

5. Glucose-1-phosphatase, EC 3.1.3.10
   D-Glucose 1-phosphate + H2O -> D-Glucose + Phosphate  (periplasm)
   Genes: ECOLC_RS13935

6. Phosphoglycerate mutase, EC 5.4.2.1, 5.4.2.11, 5.4.2.12
   D-Glycerate 2-phosphate <-> 3-Phospho-D-glycerate  (cytosol)
   Genes: ECOLC_RS00510 or ECOLC_RS19665 or gpmA

7. Phosphoglycerate kinase, EC 2.7.2.3
   3-Phospho-D-glycerate + ATP <-> 3-Phospho-D-glyceroyl phosphate + ADP  (cytosol)
   Genes: ECOLC_RS04180

8. Glyceraldehyde-3-phosphate dehydrogenase, EC 1.2.1.12, 1.2.1.59
   Glyceraldehyde 3-phosphate + NAD+ + Phosphate <-> 3-Phospho-D-glyceroyl phosphate + H+ + NADH  (cytosol)
   Genes: ECOLC_RS09965

9. Fructose 6-phosphate aldolase, EC 4.1.2
   D-Fructose 6-phosphate <-> Dihydroxyacetone + Glyceraldehyde 3-phosphate  (cytosol)
   Genes: ECOLC_RS15120 or ECOLC_RS21915

10. Fructose-bisphosphate aldolase, EC 4.1.2.13
   D-Fructose 1,6-bisphosphate <-> Dihydroxyacetone phosphate + Glyceraldehyde 3-phosphate  (cytosol)
   Genes: ECOLC_RS08295 or ECOLC_RS09995 or ECOLC_RS04185

11. Triose-phosphate isomerase, EC 5.3.1.1
   Dihydroxyacetone phosphate <-> Glyceraldehyde 3-phosphate  (cytosol)
   Genes: ECOLC_RS22085

12. Fructose-bisphosphatase, EC 3.1.3.11
   D-Fructose 1,6-bisphosphate + H2O -> D-Fructose 6-phosphate + Phosphate  (cytosol)
   Genes: ECOLC_RS22055 or ECOLC_RS20325 or ECOLC_RS04160

13. Phosphofructokinase, EC 2.7.1.11
   ATP + D-Fructose 6-phosphate -> ADP + D-Fructose 1,6-bisphosphate + H+  (cytosol)
   Genes: ECOLC_RS22100 or ECOLC_RS10260

14. Glucose-6-phosphate isomerase, EC 5.3.1.9
   D-Glucose 6-phosphate <-> D-Fructose 6-phosphate  (cytosol)
   Genes: ECOLC_RS21530

15. Glucose-6-phosphate phosphatase, EC 3.1.3.9, 3.1.3.58
   D-Glucose 6-phosphate + H2O -> D-Glucose + Phosphate  (cytosol)
   Genes: ECOLC_RS15135

16. Hexokinase (D-glucose:ATP), EC 2.7.1.1, 2.7.1.2
   ATP + D-Glucose -> ADP + D-Glucose 6-phosphate + H+  (cytosol)
   Genes: ECOLC_RS06895

17. Glycogen debranching enzyme (bglycogen -> glycogen), EC 2.4.1.18
   Branching glycogen -> Glycogen  (cytosol)
   Genes: ECOLC_RS01505

18. 1,4-alpha-glucan branching enzyme (glycogen -> bglycogen), EC 2.4.1.18
   Glycogen -> Branching glycogen  (cytosol)
   Genes: ECOLC_RS01500

19. Glycogen phosphorylase, EC 2.4.1.1
   Branching glycogen + Phosphate -> D-Glucose 1-phosphate  (cytosol)
   Genes: ECOLC_RS01580 or ECOLC_RS01520

20. Glucose-1-phosphate adenylyltransferase, EC 2.7.7.27
   ATP + D-Glucose 1-phosphate + H+ -> ADPglucose + Diphosphate  (cytosol)
   Genes: ECOLC_RS01510

21. Glycogen synthase (ADPGlc), EC 2.4.1.21
   ADPglucose -> ADP + Glycogen + H+  (cytosol)
   Genes: ECOLC_RS01515

22. Glycogen phosphorylase
   Glycogen + Phosphate -> D-Glucose 1-phosphate  (cytosol)
   Genes: ECOLC_RS01520 or ECOLC_RS01580

Genes: ECOLC_RS15120, ECOLC_RS21915, ECOLC_RS04990, ECOLC_RS08295, ECOLC_RS09995, ECOLC_RS04185, ECOLC_RS22055, ECOLC_RS20325, ECOLC_RS04160, ECOLC_RS15135, ECOLC_RS01505, ECOLC_RS09965, ECOLC_RS01500, ECOLC_RS01520, ECOLC_RS01580, ECOLC_RS01515, ECOLC_RS01510, ECOLC_RS06895, ECOLC_RS13935, ECOLC_RS19035, aceF, ECOLC_RS19025, ECOLC_RS22100, ECOLC_RS10260, ECOLC_RS21530, ECOLC_RS04180, ECOLC_RS00510, ECOLC_RS19665, gpmA, ECOLC_RS10370, ECOLC_RS09540, ECOLC_RS10505, ECOLC_RS22085

Subsystem: Glycolysis / Gluconeogenesis